# 4-Hydroxy-17beta-estradiol
KEGG compound C14209
Also called: 4-Hydroxyestradiol; 4-OH-Estradiol

Properties:
- Formula: C18H24O3
- Exact mass: 288.1725
- Mol weight: 288.38

Pathways:
- Ovarian steroidogenesis (map04913)
- Chemical carcinogenesis - reactive oxygen species (map05208)

Classification:
- Lipids > ST  Sterol lipids > ST02 Steroids > ST0201 C18 steroids (estrogens) and derivatives

Cross-references:
- CAS: 5976-61-4
- PubChem: 7847019
- ChEBI: 62845
- LIPIDMAPS: LMST02010028
- NIKKAJI: J353.576B
